Zbtb38: innate immunity interactions
Curated in InnateDB. Organism: Mus musculus.

- Tal1 interacts with Zbtb38 (physical association; Zbtb38 dna). chromatin immunoprecipitation assay, hematopoietic progenitor cell, hematopoietic cell line, PMID 19346495